KCS3, 3-ketoacyl-CoA synthase 3 (Arabidopsis thaliana)
======================================================

Lipid-related gene in the LIPID MAPS Proteome Database (LMP009703). Gene ID 837286. UniProt Q9LQP8.

Synonyms: 3-ketoacyl-CoA synthase 3; F24B9.18; F24B9_18; KCS3
Alternate names: 3-ketoacyl-CoA synthase 3
EC Number: 2.3.1.199
Summary: Encodes KCS3, a member of the 3-ketoacyl-CoA synthase family involved in the biosynthesis of VLCFA (very long chain fatty acids).
Catalytic Activity: A very-long-chain acyl-CoA + malonyl-CoA = CoA + a very-long-chain 3-oxoacyl-CoA + CO(2).
Induction: Repressed by herbicides such as flufenacet and benfuresate. {ECO:0000269 PubMed:12916765}.
Pathway: Lipid metabolism; fatty acid biosynthesis.
Similarity: Belongs to the chalcone/stilbene synthases family. {ECO:0000305}.
Similarity: Contains 1 FAE (fatty acid elongase) domain. {ECO:0000305}.
BioCyc pathways: very long chain fatty acid biosynthesis I
GO function: transferase activity, transferring acyl groups other than amino-acyl groups (IEA)
GO process: fatty acid biosynthetic process (IEA); response to cold (IEP); response to light stimulus (IEP)
GO component: endoplasmic reticulum (IDA); membrane (IEA)
Domains: 3-Oxoacyl-[acyl-carrier-protein (ACP)] synthase III C-terminal; FAE1/Type III polyketide synthase-like protein; Thiolase-like; Thiolase-like, subgroup; Very-long-chain 3-ketoacyl-CoA synthase